# NikR - Desulfovibrionales

Organism: Desulfovibrionales
Source: RegPrecise 3
Regulator type: Transcription factor
Regulation mode: repressor
Genomes: Desulfovibrio desulfuricans G20 (9 genes); Desulfovibrio vulgaris Hildenborough (4 genes); Desulfovibrio vulgaris str. Miyazaki F (4 genes); Lawsonia intracellularis PHE/MN1-00 (4 genes); Desulfovibrio piger ATCC 29098 (5 genes); Desulfovibrio desulfuricans subsp. desulfuricans str. ATCC 27774 (5 genes); Desulfomicrobium baculatum DSM 4028 (2 genes); Desulfovibrio salexigens DSM 2638 (2 genes)
Most common sites: GTGTTAT-(13)-GTAACAC, GTGACAC-(13)-GTGTAAC, GTCTCAG-(13)-GTAAAAC, GTGGTAG-(13)-ATAGCAC, GTATTAC-(13)-GTAACAC, GTAACAC-(13)-ATAACAC

Regulated gene orthologs, most conserved first:
- nikK (Additional periplasmic component NikK of nickel ECF transporter): 6 of 8 genomes (Dde_1189, DVU2769, DvMF_2859, DESPIG_00816, Ddes_1470, Desal_1883)
- nikM (Substrate-specific component NikM of nickel ECF transporter): 4 of 8 genomes (Dde_1190, DVU1058, LI0863, DESPIG_00817)
- nikQ (Transmembrane component NikQ of energizing module of nickel ECF transporter): 4 of 8 genomes (Dde_1192, DVU1057, LI0862, DESPIG_00819)
- nikO (ATPase component NikO of energizing module of nickel ECF transporter): 4 of 8 genomes (Dde_1193, DVU1056, LI0861, DESPIG_00820)
- hysB ([Ni/Fe] hydrogenase, group 1, small subunit): 3 of 8 genomes (Dde_2134, DvMF_0274, Dbac_1970)
- hysA ([Ni/Fe] hydrogenase, group 1, large subunit; selenocysteine-containing): 3 of 8 genomes (Dde_2135, DvMF_0273, Dbac_1969)
- nikL (Additional component NikL of nickel ECF transporter): 3 of 8 genomes (Dde_1191, DESPIG_00818, Desal_1884)
- nikD (Nickel transport ATP-binding protein NikD (TC 3.A.1.5.3)): 2 of 8 genomes (DvMF_2398, Ddes_1029)
- hydA2 (Periplasmic [Fe] hydrogenase large subunit (EC 1.12.7.2)): 1 of 8 genomes (Dde_2281)
- hydB2 (Periplasmic [Fe] hydrogenase small subunit (EC 1.12.7.2)): 1 of 8 genomes (Dde_2280)
- nikA (Nickel ABC transporter, periplasmic nickel-binding protein NikA (TC 3.A.1.5.3)): 1 of 8 genomes (Ddes_1032)
- nikB (Nickel transport system permease protein NikB (TC 3.A.1.5.3)): 1 of 8 genomes (Ddes_1031)
- nikC (Nickel transport system permease protein NikC (TC 3.A.1.5.3)): 1 of 8 genomes (Ddes_1030)

Biological process: Nickel homeostasis
Effector: Nickel ion, (Ni2+)
Regulator family: NikR
